Pyridoxal 5'-phosphate biosynthesis in Methanosarcina acetivorans (strain ATCC 35395 / DSM 2834 / JCM 12185 / C2A)

Class: Cofactor biosynthesis

Member: Pyridoxal 5'-phosphate synthase subunit PdxS, gene pdxS (MA_1567), UniProt Q8TQH6, EC 4.3.3.6
  aldehydo-D-ribose 5-phosphate + D-glyceraldehyde 3-phosphate + L-glutamine = pyridoxal 5'-phosphate + L-glutamate + phosphate + 3 H2O + H(+) [RHEA:31507]
  Evidence for the pathway: by sequence model
Member: Pyridoxal 5'-phosphate synthase subunit PdxT, gene pdxT (MA_1566), UniProt Q8TQH7, EC 4.3.3.6, 3.5.1.2
  aldehydo-D-ribose 5-phosphate + D-glyceraldehyde 3-phosphate + L-glutamine = pyridoxal 5'-phosphate + L-glutamate + phosphate + 3 H2O + H(+) [RHEA:31507]
  L-glutamine + H2O = L-glutamate + NH4(+) [RHEA:15889]
  Function: Catalyzes the hydrolysis of glutamine to glutamate and ammonia as part of the biosynthesis of pyridoxal 5'-phosphate. The resulting ammonia molecule is channeled to the active site of PdxS.
  Evidence for the pathway: by sequence model
